A compound

[Properties]
- Formula: C28H40N2O9
- Exact mass: 548.2734
- Mol weight: 548.6252

Name of this compound: Antimycin A1
KEGG compound C11339

[Cross-references]
- CAS: 642-15-9
- PubChem: 13514
- ChEBI: 2762
- NIKKAJI: J7.054H
